regulation of pigmentation enabled by nnt (D. rerio)
Organism: Danio rerio
Type: Gene Ontology causal activity model
Gene products: nnt

Activities:
1. activity of nnt [PMID 34233163]
   is causally upstream of or within regulation of pigmentation [PMID 34233163]